MNXR169180: reaction in the MetaNetX namespace

Reaction: a beta-D-3-sulfogalactosyl-(1->4)-beta-D-glucosyl-(1<->1')-ceramide + N-acetyl-beta-D-galactosamine = N-acetyl-beta-D-galactosaminyl-(1->4)-beta-D-3-sulfogalactosyl-(1->4)-beta-D-glucosyl-(1<->1')-ceramide + H2O
Mass and charge balanced.
Compounds:
- a beta-D-3-sulfogalactosyl-(1->4)-beta-D-glucosyl-(1<->1')-ceramide (MNXM163312; chebi:90163), C16H26NO16S*2, charge -1, SMILES [*]C(=O)N[C@@H](CO[C@@H]1O[C@H](CO)[C@@H](O[C@@H]2O[C@H](CO)[C@H](O)[C@H](OS(=O)(=O)[O-])[C@H]2O)[C@H](O)[C@H]1O)[C@@H]([*])O
- N-acetyl-beta-D-galactosamine (MNXM2543; chebi:28497), C8H15NO6, charge 0, SMILES CC(=O)N[C@@H]1[C@@H](O)[C@@H](O)[C@@H](CO)O[C@H]1O
- N-acetyl-beta-D-galactosaminyl-(1->4)-beta-D-3-sulfogalactosyl-(1->4)-beta-D-glucosyl-(1<->1')-ceramide (MNXM163467; chebi:90164), C24H39N2O21S*2, charge -1, SMILES [*]C(=O)N[C@@H](CO[C@@H]1O[C@H](CO)[C@@H](O[C@@H]2O[C@H](CO)[C@H](O[C@@H]3O[C@H](CO)[C@H](O)[C@H](O)[C@H]3NC(C)=O)[C@H](OS(=O)(=O)[O-])[C@H]2O)[C@H](O)[C@H]1O)[C@@H]([*])O
- H2O (WATER; mnx:WATER), H2O, charge 0, SMILES [H]O[H]

The same reaction in each source database:
- Rhea 48276: N-acetyl-beta-D-galactosaminyl-(1->4)-beta-D-3-sulfogalactosyl-(1->4)-beta-D-glucosyl-(1<->1')-ceramide + H2O = a beta-D-3-sulfogalactosyl-(1->4)-beta-D-glucosyl-(1<->1')-ceramide + N-acetyl-beta-D-galactosamine
